7-cyano-7-deazaguanine biosynthesis in Chlorobium limicola (strain DSM 245 / NBRC 103803 / 6330)

Class: Purine metabolism

Member: 7-cyano-7-deazaguanine synthase, gene queC (Clim_0499), UniProt B3EGF5, EC 6.3.4.20
  7-carboxy-7-carbaguanine + NH4(+) + 2 ATP => 7-cyano-7-carbaguanine + 2 AMP + 2 diphosphate + 2 H(+) [RHEA:27982]
  7-carboxy-7-carbaguanine + ATP + H(+) => 7-carboxyadenylyl-7-carbaguanine + diphosphate [RHEA:85175]
  7-carboxyadenylyl-7-carbaguanine + NH4(+) => 7-amido-7-carbaguanine + AMP + 2 H(+) [RHEA:85179]
  7-amido-7-carbaguanine + ATP => 7-iminomethyladenylyl-7-carbaguanine + diphosphate [RHEA:85183]
  7-iminomethyladenylyl-7-carbaguanine => 7-cyano-7-carbaguanine + AMP + H(+) [RHEA:85187]
  Cofactors: Zn(2+)
  Evidence for the pathway: by sequence model
